The Nucleoside-specific Channel-forming Outer Membrane Porin (Tsx) Family (TC 1.B.10)
============================================================

Transporter Classification Database family. Class 1: Channels/Pores; subclass 1.B: β-Barrel Porins. Superfamily: Outer Membrane Pore-forming Protein I (OMPP-I) Superfamily. 10 transport systems.

1.B.10.1.1  Nucleoside-specific channel forming protein, Tsx (Benz et al. 1988).
Example: Tsx of E. coli (P0A927) [Gram-negative bacteria]
Substrates: nucleoside
Protein: tsx (P0A927) - Nucleoside-specific channel-forming protein Tsx - Escherichia coli (strain K12) - 1 TMS - Cell outer membrane / Multi-pass membrane protein
Structures: 1TLW, 1TLY, 1TLZ
PMIDs: 2265760, 9278503, 16738553, 2199819
Pfam: PF03502

1.B.10.1.2  Outer membrane porin, OmpK, of 290 aas and 1 N-terminal TMS.
Example: OmpK of Dysgonomonas sp.
Protein: MFT3995635.1 - MAG: outer membrane protein OmpK - Dysgonomonas sp. - 1 TMS

1.B.10.2.1  Outer membrane protein phage receptor Gram-negative bacteria OmpK of Vibrio parahaemolyticus
Substrates: molecule
Protein: ompK (P51002) - Outer membrane protein OmpK - Vibrio parahaemolyticus - 1 TMS - Cell outer membrane
PMIDs: 8586275
Pfam: PF03502

1.B.10.2.2  Putative porin
Example: Putative porin of Pseudomonas aeruginosa [Proteobacteria]
Substrates: molecule
Protein: B7V282 - Putative outer membrane protein - Pseudomonas aeruginosa (strain LESB58)

1.B.10.2.3  Tsx porin homologue
Example: Tsx porin family of Pseudomonas aeruginosa [Proteobacteria]
Substrates: nucleoside
Protein: B7V2E7 - Putative uncharacterized protein - Pseudomonas aeruginosa (strain LESB58) - 1 TMS

1.B.10.2.4  Uncharacterized protein of 256 aas
Example: UP of Psychrobacter cryohalolentis [Proteobacteria]
Protein: Q1QCW6 - Putative uncharacterized protein - Psychrobacter cryohalolentis (strain K5) - 1 TMS

1.B.10.2.5  Tsx homologue of 296 aas
Example: Tsx homologue of Photorhabdus temperata [Proteobacteria]
Substrates: nucleoside
Protein: W3VB60 - Nucleoside-binding outer membrane protein - Photorhabdus temperata subsp. khanii NC19 - 2 TMS

1.B.10.2.6  Tsx homologue of 262 aas
Example: Tsx homologue of Coraliomargarita akajimensis [Verrucomicrobiae]
Substrates: nucleoside
Protein: D5EHS6 - Nucleoside-specific channel-forming protein, Tsx-like protein - Coraliomargarita akajimensis (strain DSM 45221 / IAM 15411 / JCM 23193 / KCTC 12865) - 1 TMS

1.B.10.3.1  Tsx porin family member
Example: Tsx porin family member of E. coli [Proteobacteria]
Substrates: nucleoside
Protein: yfeN (P45564) - Uncharacterized protein YfeN - Escherichia coli (strain K12) - 3 TMS

1.B.10.3.2  Uncharacterized porin of 226 aas
Example: UP of Vibrio cholerae [Proteobacteria]
Protein: H8JS16 - Uncharacterized protein - Vibrio cholerae IEC224 - 1 TMS